Aminoshikimic acid pathway in bacteria as source of precursors for the synthesis of antibacterial and antiviral compounds
The aminoshikimic acid pathway in bacteria as source of precursors for the synthesis of antibacterial and antiviral compounds. Adelfo Escalante, et al. J Ind Microbiol Biotechnol. 2021 Dec;48(9-10):kuab053. PMC8788734, F4

The organization of the rif cluster and proposed regulation mechanisms. (A) Schematic representation of the ∼90 kb rif cluster of Amycolatopsis mediterranei U32 organized in 10 operons encoding for the synthesis of the precursor AHBA; assembly and modification of the polyketide backbone, downstream, conversion, and export of rifamycin; and regulatory expression genes. (B) Schematic representation of the regulation of the rif cluster by the global regulator RifZ and proposed indirect regulation of the rif cluster by GlnR. The role of GlnR in the direct regulation of the expression of the AHBA synthase enzyme encoded by rifK, results in the increased biosynthesis of AHBA. The proposed role of RifQ on the expression of rifamycin transporter (rifP). Genes in the rif cluster: S, rifS; T, rifT; 35, orf35; 0, orf0; A, rifA; B, rifB; C, rifC; D, rifD; E, rifE; F, rifF; 1, orf1; G, rifG; H, rifH; I, rifI; K, rifK; L, rifL; M, rifM; N, rifN; O, rifO; 2, orf2; P, rifP; Q, rifQ; 3, orf3; 4, orf4; 5, orf5; 6, orf6; 7, orf7; 8, orf8; 9, orf9; 10, orf10; 11, orf11; 17, orf17; 18, orf18; 19, orf19; 20, orf20; R, rifR; 13, orf13; 14, orf14; 15A, orf15A; 15B, orf15B; 16, orf16; J, rifJ; Z, rifZ. ADAHP, aminoDAHP; ADHS, aminoDHS; AHBA, 3-amino-5-hydroxybenzoic acid. ;, : show the start of the 10 operons in the cluster. Red color arrows indicate positive transcription regulation mechanisms. Black color arrows indicate transcription and translation of the corresponding encoding protein. Blue color dashed and continuous lines indicate several and one enzymatic reaction, respectively, in the ASA pathway. Modified from Floss et al. () Liu et al. ().
